iLF82_1304: Nucleotide Salvage Pathway
Organism: Escherichia coli LF82
140 reactions and 77 genes.

1. 2',3'-cyclic-nucleotide phosphodiesterase (UMP) (periplasm) (23PDE2pp), EC 3.1.4.16
   2',3'-Cyclic UMP + H2O → 3 UMP + H+  (periplasm)
   Genes: cpdB [LF82_0344]

2. 3'-nucleotidase (UMP) (periplasm) (3NTD2pp), EC 3.1.3.6
   3 UMP + H2O → Phosphate + Uridine  (periplasm)
   Genes: cpdB [LF82_0344]

3. 2',3'-cyclic-nucleotide phosphodiesterase (CMP) (periplasm) (23PDE4pp), EC 3.1.4.16
   2',3'-Cyclic CMP + H2O → 3 CMP + H+  (periplasm)
   Genes: cpdB [LF82_0344]

4. 3'-nucleotidase (CMP) (periplasm) (3NTD4pp), EC 3.1.3.6
   3 CMP + H2O → Cytidine + Phosphate  (periplasm)
   Genes: cpdB [LF82_0344]

5. 2',3'-cyclic-nucleotide phosphodiesterase (AMP) (periplasm) (23PDE7pp), EC 3.1.4.16
   2',3'-Cyclic AMP + H2O → 3 AMP + H+  (periplasm)
   Genes: cpdB [LF82_0344]

6. 3'-nucleotidase (AMP) (periplasm) (3NTD7pp), EC 3.1.3.6
   3 AMP + H2O → Adenosine + Phosphate  (periplasm)
   Genes: cpdB [LF82_0344]

7. 2',3'-cyclic-nucleotide phosphodiesterase (GMP) (periplasm) (23PDE9pp), EC 3.1.4.16
   2',3'-Cyclic GMP + H2O → Guanosine 3 phosphate + H+  (periplasm)
   Genes: cpdB [LF82_0344]

8. 3'-nucleotidase (GMP) (periplasm) (3NTD9pp), EC 3.1.3.6
   Guanosine 3 phosphate + H2O → Guanosine + Phosphate  (periplasm)
   Genes: cpdB [LF82_0344]

9. ADPribose diphosphatase (ADPRDP), EC 3.6.1.13
   ADPribose + H2O → AMP + 2 H+ + Alpha-D-Ribose 5-phosphate  (cytosol)
   Genes: nudE [LF82_1531] or nudF [LF82_1532]

10. Adenylate kinase (ADK1), EC 2.7.4.3
   AMP + ATP ⇌ 2 ADP  (cytosol)
   Genes: adk [LF82_0040]

11. Adentylate kinase (GTP) (ADK3), EC 2.7.4.10, 2.7.4.4
   AMP + GTP ⇌ ADP + GDP  (cytosol)
   Genes: adk [LF82_0040]

12. Adenylate cyclase (ADNCYC), EC 4.6.1.1
   ATP → CAMP + Diphosphate  (cytosol)
   Genes: cyaA [LF82_0395]

13. 3',5'-cyclic-nucleotide phosphodiesterase (PDE1), EC 3.1.4.53, 3.1.4.17
   CAMP + H2O → AMP + H+  (cytosol)
   Genes: dos [LF82_0512]

14. ATP amine hydrolysis (spontaneous) (ATPHs), EC 3.5.4.17, 3.5.4.18
   ATP + H2O + H+ → ITP + Ammonium  (cytosol)
   Genes: none (spontaneous)

15. Adentylate kinase (ITP) (ADK4)
   AMP + ITP ⇌ ADP + IDP  (cytosol)
   Genes: adk [LF82_0040]

16. Nucleoside-triphosphatase (ITP) (NTP10), EC 3.6.1.5
   H2O + ITP → H+ + IDP + Phosphate  (cytosol)
   Genes: rsgA [LF82_2021] or yjjX [LF82_3506]

17. Nucleoside triphosphate pyrophosphorylase (itp) (NTPP9), EC 3.6.1.8, 3.6.1.-, 3.6.1.9
   H2O + ITP → H+ + IMP + Diphosphate  (cytosol)
   Genes: rdgB [LF82_1828]

18. 5'-nucleotidase (IMP) (NTD11), EC 3.1.3.5, 3.1.3.99
   H2O + IMP → Inosine + Phosphate  (cytosol)
   Genes: surE [LF82_2210]

19. Inosine hydrolase (INSH), EC 3.2.2.8, 3.2.2.2, 3.2.2.1
   H2O + Inosine → Hypoxanthine + D-Ribose  (cytosol)
   Genes: rihC [LF82_1885]

20. Hypoxanthine dehydrogenase (HXAND), EC 1.17.1.4
   H2O + Hypoxanthine + NAD+ → H+ + NADH + Xanthine  (cytosol)
   Genes: xdhA [LF82_2443] and xdhB [LF82_2444] and xdhC [LF82_2445]

21. Purine-nucleoside phosphorylase (Xanthosine) (PUNP7), EC 2.4.2.1, 2.4.2.-
   Phosphate + Xanthosine ⇌ Alpha-D-Ribose 1-phosphate + Xanthine  (cytosol)
   Genes: xapA [LF82_2440]

22. Purine-nucleoside phosphorylase (Adenosine) (PUNP1), EC 2.4.2.1
   Adenosine + Phosphate ⇌ Adenine + Alpha-D-Ribose 1-phosphate  (cytosol)
   Genes: deoD [LF82_0467]

23. Adenine phosphoribosyltransferase (ADPT), EC 2.4.2.8, 2.4.2.7
   Adenine + 5-Phospho-alpha-D-ribose 1-diphosphate → AMP + Diphosphate  (cytosol)
   Genes: apt [LF82_0103]

24. Adenine deaminase (ADD), EC 3.5.4.2
   Adenine + H2O + H+ → Hypoxanthine + Ammonium  (cytosol)
   Genes: ade [LF82_0034]

25. Hypoxanthine phosphoribosyltransferase (Hypoxanthine) (HXPRT), EC 2.4.2.8
   Hypoxanthine + 5-Phospho-alpha-D-ribose 1-diphosphate → IMP + Diphosphate  (cytosol)
   Genes: gpt [LF82_0920] or hpt [LF82_1031]

26. Purine-nucleoside phosphorylase (Inosine) (PUNP5), EC 2.4.2.15, 2.4.2.1
   Inosine + Phosphate ⇌ Hypoxanthine + Alpha-D-Ribose 1-phosphate  (cytosol)
   Genes: xapA [LF82_2440] or deoD [LF82_0467]

27. Purine-nucleoside phosphorylase (Deoxyinosine) (PUNP6), EC 2.4.2.1, 2.4.2.4
   Deoxyinosine + Phosphate ⇌ 2-Deoxy-D-ribose 1-phosphate + Hypoxanthine  (cytosol)
   Genes: xapA [LF82_2440] or deoD [LF82_0467]

28. Deoxyuridine phosphorylase (DURIPP), EC 2.4.2.3, 2.4.2.1, 2.4.2.4, 2.4.2.2
   Deoxyuridine + Phosphate ⇌ 2-Deoxy-D-ribose 1-phosphate + Uracil  (cytosol)
   Genes: deoA [LF82_0464] or deoD [LF82_0467]

29. Purine-nucleoside phosphorylase (Deoxyadenosine) (PUNP2), EC 2.4.2.1
   Deoxyadenosine + Phosphate ⇌ 2-Deoxy-D-ribose 1-phosphate + Adenine  (cytosol)
   Genes: deoD [LF82_0467]

30. Purine-nucleoside phosphorylase (Deoxyguanosine) (PUNP4), EC 2.4.2.1, 2.4.2.4
   Deoxyguanosine + Phosphate ⇌ 2-Deoxy-D-ribose 1-phosphate + Guanine  (cytosol)
   Genes: xapA [LF82_2440] or deoD [LF82_0467]

31. Thymidine phosphorylase (TMDPP), EC 2.4.2.4, 2.4.2.2
   Phosphate + Thymidine ⇌ 2-Deoxy-D-ribose 1-phosphate + Thymine  (cytosol)
   Genes: deoA [LF82_0464]

32. Guanine deaminase (GUAD), EC 3.5.4.3
   Guanine + H2O + H+ → Ammonium + Xanthine  (cytosol)
   Genes: guad [LF82_0956]

33. Xanthine dehydrogenase (XAND), EC 1.17.1.4
   H2O + NAD+ + Xanthine → H+ + NADH + Urate  (cytosol)
   Genes: xdhA [LF82_2443] and xdhB [LF82_2444] and xdhC [LF82_2445]

34. Xanthine phosphoribosyltransferase (XPPT), EC 2.4.2.8, 2.4.2.22
   5-Phospho-alpha-D-ribose 1-diphosphate + Xanthine → Diphosphate + Xanthosine 5'-phosphate  (cytosol)
   Genes: gpt [LF82_0920]

35. 5'-nucleotidase (XMP) (NTD10), EC 3.1.3.5
   H2O + Xanthosine 5'-phosphate → Phosphate + Xanthosine  (cytosol)
   Genes: surE [LF82_2210]

36. Xanthosine hydrolase (XTSNH), EC 3.2.2.1
   H2O + Xanthosine → D-Ribose + Xanthine  (cytosol)
   Genes: rihC [LF82_1885]

37. Guanine phosphoribosyltransferase (GUAPRT), EC 2.4.2.8, 2.4.2.7, 2.4.2.22
   Guanine + 5-Phospho-alpha-D-ribose 1-diphosphate → GMP + Diphosphate  (cytosol)
   Genes: gpt [LF82_0920] or hpt [LF82_1031]

38. Guanylate kinase (GMP:ATP) (GK1), EC 2.7.4.8
   ATP + GMP ⇌ ADP + GDP  (cytosol)
   Genes: gmk [LF82_0902]

39. 5'-nucleotidase (GMP) (NTD9), EC 3.1.3.5
   GMP + H2O → Guanosine + Phosphate  (cytosol)
   Genes: surE [LF82_2210]

40. Guanosine kinase (GSNK), EC 2.7.1.73
   ATP + Guanosine → ADP + GMP + H+  (cytosol)
   Genes: gsk [LF82_0936]

41. Purine-nucleoside phosphorylase (Guanosine) (PUNP3), EC 2.4.2.15, 2.4.2.1
   Guanosine + Phosphate ⇌ Guanine + Alpha-D-Ribose 1-phosphate  (cytosol)
   Genes: xapA [LF82_2440] or deoD [LF82_0467]

42. Pyrimidine-nucleoside phosphorylase (uracil) (PYNP2r), EC 2.4.2.3, 2.4.2.2
   Phosphate + Uridine ⇌ Alpha-D-Ribose 1-phosphate + Uracil  (cytosol)
   Genes: udp [LF82_2357]

43. Dihydrouracil dehydrogenase (NAD) (DURADx), EC 1.3.1.1
   5,6-dihydrouracil + NAD+ ⇌ H+ + NADH + Uracil  (cytosol)
   Genes: yeiA [LF82_3007] and yeiT [LF82_3021]

44. Pyrimidine oxygenase (PYROX)
   H+ + NADH + O2 + Uracil → NAD+ + Ureidoacrylate peracid  (cytosol)
   Genes: rutA [LF82_2049] and rutF [LF82_2054]

45. Peroxyureidoacrylate hydrolase (URACPAH), EC 3.5.1.110
   H2O + Ureidoacrylate peracid → Carbamate + H+ + Peroxyaminoacrylate  (cytosol)
   Genes: rutB [LF82_2050]

46. Carbamate deaminase (CBMD), EC 4.2.1.104, 3.5.1.110
   Carbamate + 2 H+ → CO2 + Ammonium  (cytosol)
   Genes: none (spontaneous)

47. Peroxyaminoacrylate reductase (POAACR)
   NADH + Peroxyaminoacrylate → 3-Aminoacrylate + H2O + NAD+  (cytosol)
   Genes: rutC [LF82_2051]

48. 3-aminoacrylate hydrolase (3AMACHYD), EC 3.5.1.-
   3-Aminoacrylate + H2O + H+ → Malonate semialdehyde + Ammonium  (cytosol)
   Genes: rutD [LF82_2052]

49. Malonic semialdehyde reductase (MSAR), EC 1.1.1.298, 1.1.1.-
   H+ + Malonate semialdehyde + NADPH → 3-Hydroxypropanoate + NADP+  (cytosol)
   Genes: rutE [LF82_2053] or ydfG [LF82_2829]

50. Uracil phosphoribosyltransferase (UPPRT), EC 2.4.2.9
   5-Phospho-alpha-D-ribose 1-diphosphate + Uracil → Diphosphate + UMP  (cytosol)
   Genes: upp [LF82_2383]

51. 5'-nucleotidase (UMP) (NTD2), EC 3.1.3.5
   H2O + UMP → Phosphate + Uridine  (cytosol)
   Genes: surE [LF82_2210] or yjjG [LF82_3495]

52. Uridine kinase (GTP:Uridine) (URIK2), EC 2.7.1.48
   GTP + Uridine → GDP + H+ + UMP  (cytosol)
   Genes: udk [LF82_2356]

53. UMP kinase (UMPK), EC 2.7.4.4, 2.7.4.22, 2.7.4.14
   ATP + UMP ⇌ ADP + UDP  (cytosol)
   Genes: cmk [LF82_0323] or pyrH [LF82_1797]

54. Insosine kinase (INSK), EC 2.7.1.73
   ATP + Inosine → ADP + H+ + IMP  (cytosol)
   Genes: gsk [LF82_0936]

55. CMP nucleosidase (CMPN), EC 3.2.2.10
   CMP + H2O → Cytosine + Alpha-D-Ribose 5-phosphate  (cytosol)

56. Cytosine deaminase (CSND), EC 3.5.4.1
   Cytosine + H2O + H+ → Ammonium + Uracil  (cytosol)
   Genes: codA [LF82_0338]

57. Cytidylate kinase (CMP) (CYTK1), EC 2.7.4.25, 2.7.4.14
   ATP + CMP ⇌ ADP + CDP  (cytosol)
   Genes: cmk [LF82_0323]

58. Nucleoside-diphosphate kinase (ATP:CDP) (NDPK3), EC 2.7.4.6
   ATP + CDP ⇌ ADP + CTP  (cytosol)
   Genes: ndk [LF82_1474] or adk [LF82_0040]

59. Nucleoside-triphosphatase (CTP) (NTP5), EC 3.6.1.5, 3.6.1.15
   CTP + H2O → CDP + H+ + Phosphate  (cytosol)
   Genes: rsgA [LF82_2021]

60. Ribonucleoside-diphosphate reductase (CDP) (RNDR3), EC 1.17.4.1
   CDP + Reduced thioredoxin → DCDP + H2O + Oxidized thioredoxin  (cytosol)
   Genes: ((nrdA [LF82_1511] and nrdB [LF82_1512]) and trxA [LF82_2322]) or ((nrdA [LF82_1511] and nrdB [LF82_1512]) and trxC [LF82_2324])

61. Cytidylate kinase (dCMP) (CYTK2), EC 2.7.4.13, 2.7.4.14, 2.7.4.25
   ATP + DCMP ⇌ ADP + DCDP  (cytosol)
   Genes: cmk [LF82_0323]

62. Nucleoside-diphosphate kinase (ATP:dCDP) (NDPK7), EC 2.7.4.6
   ATP + DCDP ⇌ ADP + DCTP  (cytosol)
   Genes: adk [LF82_0040] or ndk [LF82_1474]

63. DCTP deaminase (DCTPD), EC 3.5.4.13
   DCTP + H2O + H+ → DUTP + Ammonium  (cytosol)
   Genes: dcd [LF82_0443]

64. DUTP diphosphatase (DUTPDP), EC 3.6.1.-, 3.6.1.23, 3.6.1.9
   DUTP + H2O → DUMP + H+ + Diphosphate  (cytosol)
   Genes: dut [LF82_0534] or nudI [LF82_1535]

65. 5'-nucleotidase (dUMP) (NTD1), EC 3.1.3.5, 3.1.3.89
   DUMP + H2O → Deoxyuridine + Phosphate  (cytosol)
   Genes: yfbR [LF82_3053] or surE [LF82_2210] or yjjG [LF82_3495]

66. Deoxyuridine kinase (ATP:Deoxyuridine) (DURIK1), EC 2.7.1.145, 2.7.1.21
   ATP + Deoxyuridine → ADP + DUMP + H+  (cytosol)
   Genes: tdk [LF82_2239]

67. Thymidylate synthase (TMDS), EC 2.1.1.45
   DUMP + 5,10-Methylenetetrahydrofolate → 7,8-Dihydrofolate + DTMP  (cytosol)
   Genes: thyA [LF82_2267]

68. DTMP kinase (DTMPK), EC 2.7.4.13, 2.7.4.12, 2.7.4.9
   ATP + DTMP ⇌ ADP + DTDP  (cytosol)
   Genes: tmk [LF82_2273]

69. Nucleoside-diphosphate kinase (ATP:dTDP) (NDPK4), EC 2.7.4.6
   ATP + DTDP ⇌ ADP + DTTP  (cytosol)
   Genes: adk [LF82_0040] or ndk [LF82_1474]

70. Nucleoside triphosphate pyrophosphorylase (dttp) (NTPP7), EC 3.6.1.19, 3.6.1.9
   DTTP + H2O → DTMP + H+ + Diphosphate  (cytosol)
   Genes: mazG [LF82_1282] or nudI [LF82_1535]

71. 5'-nucleotidase (dTMP) (NTD5), EC 3.1.3.35, 3.1.3.89, 3.1.3.5
   DTMP + H2O → Phosphate + Thymidine  (cytosol)
   Genes: yfbR [LF82_3053] or surE [LF82_2210] or yjjG [LF82_3495]

72. Thymidine kinase (ATP:thymidine) (TMDK1), EC 2.7.1.145, 2.7.1.21
   ATP + Thymidine → ADP + DTMP + H+  (cytosol)
   Genes: tdk [LF82_2239]

73. Uridylate kinase (dUMP) (URIDK2r), EC 2.7.4.13, 2.7.4.4, 2.7.4.9
   ATP + DUMP ⇌ ADP + DUDP  (cytosol)
   Genes: pyrH [LF82_1797]

74. Nucleoside-diphosphate kinase (ATP:dUDP) (NDPK6), EC 2.7.4.6
   ATP + DUDP ⇌ ADP + DUTP  (cytosol)
   Genes: ndk [LF82_1474] or adk [LF82_0040]

75. Nucleoside triphosphate pyrophosphorylase (dctp) (NTPP3), EC 3.6.1.9, 3.6.1.12, 3.6.1.65
   DCTP + H2O → DCMP + H+ + Diphosphate  (cytosol)
   Genes: mazG [LF82_1282] or nudI [LF82_1535] or nudG [LF82_1533]

76. 5'-nucleotidase (dCMP) (NTD3), EC 3.1.3.5, 3.1.3.89
   DCMP + H2O → Deoxycytidine + Phosphate  (cytosol)
   Genes: surE [LF82_2210] or yfbR [LF82_3053]

77. Deoxycytidine deaminase (DCYTD), EC 3.5.4.5
   Deoxycytidine + H2O + H+ → Deoxyuridine + Ammonium  (cytosol)
   Genes: cdd [LF82_0282]

78. Ribonucleoside-diphosphate reductase (CDP) (glutaredoxin) (RNDR3b)
   CDP + Glutaredoxin (reduced) → DCDP + Glutaredoxin (oxidized) + H2O  (cytosol)
   Genes: (grxA [LF82_0926] and (nrdE [LF82_1514] and nrdF [LF82_1515])) or (grxC [LF82_0928] and (nrdE [LF82_1514] and nrdF [LF82_1515])) or (grxD [LF82_0929] and (nrdE [LF82_1514] and nrdF [LF82_1515])) or (grxB [LF82_0927] and (nrdE [LF82_1514] and nrdF [LF82_1515]))

79. Nucleoside triphosphate pyrophosphorylase (ctp) (NTPP4), EC 3.6.1.8, 3.6.1.9, 3.6.1.65
   CTP + H2O → CMP + H+ + Diphosphate  (cytosol)
   Genes: nudG [LF82_1533] or mazG [LF82_1282]

80. Ribonucleoside-triphosphate reductase (CTP) (flavodoxin) (RNTR3c2)
   CTP + 2 Flavodoxin reduced + 2 H+ → DCTP + 2 Flavodoxin semi oxidized + H2O  (cytosol)
   Genes: (fldA [LF82_0676] and fpr [LF82_0730] and nrdD [LF82_1513] and nrdG [LF82_1516]) or (fldB [LF82_0677] and fpr [LF82_0730] and nrdD [LF82_1513] and nrdG [LF82_1516]) or (fldA [LF82_0676] and nrdD [LF82_1513]) or (fldB [LF82_0677] and nrdD [LF82_1513])

81. AMP nucleosidase (AMPN), EC 3.2.2.4
   AMP + H2O → Adenine + Alpha-D-Ribose 5-phosphate  (cytosol)
   Genes: amn [LF82_0084]

82. Ap4A synthetase (AP4AS), EC 2.7.7
   2 ATP + H+ → P1,P4-Bis(5'-adenosyl) tetraphosphate + Diphosphate  (cytosol)
   Genes: lysS [LF82_1243]

83. Ap4A hydrolase (AP4AH), EC 3.6.1.41
   P1,P4-Bis(5'-adenosyl) tetraphosphate + H2O → 2 ADP + 2 H+  (cytosol)
   Genes: apaH [LF82_0097]

84. Ap5A hydrolase (AP5AH), EC 3.6.1.61
   P1,P5-Bis(5'-adenosyl) pentaphosphate + H2O → ADP + ATP + 2 H+  (cytosol)
   Genes: apaH [LF82_0097]

85. Gp4G hydrolase (GP4GH)
   P1,P4-Bis(5'-guanosyl) tetraphosphate + H2O → 2 GDP + 2 H+  (cytosol)
   Genes: apaH [LF82_0097]

86. GTP amine hydrolysis (spontaneous) (GTPHs)
   GTP + H2O + H+ → Ammonium + XTP  (cytosol)
   Genes: none (spontaneous)

87. Nucleoside-triphosphatase (XTP) (NTP12), EC 3.6.1
   H2O + XTP → H+ + Phosphate + XDP  (cytosol)
   Genes: yjjX [LF82_3506]

88. Nucleoside triphosphate pyrophosphorylase (xtp) (NTPP11), EC 3.6.1.66, 3.6.1.-
   H2O + XTP → H+ + Diphosphate + Xanthosine 5'-phosphate  (cytosol)
   Genes: rdgB [LF82_1828]

89. Guanylate cyclase (GUACYC), EC 4.6.1.2, 4.6.1.1
   GTP → 3',5'-Cyclic GMP + Diphosphate  (cytosol)

90. 3',5'-cyclic-nucleotide phosphodiesterase (PDE4), EC 3.1.4.35, 3.1.4.17
   3',5'-Cyclic GMP + H2O → GMP + H+  (cytosol)
   Genes: dos [LF82_0512]

91. Nucleoside-diphosphate kinase (ATP:GDP) (NDPK1), EC 2.7.4.6
   ATP + GDP ⇌ ADP + GTP  (cytosol)
   Genes: adk [LF82_0040] or ndk [LF82_1474]

92. Nucleoside-diphosphate kinase (ATP:UDP) (NDPK2), EC 2.7.4.6
   ATP + UDP ⇌ ADP + UTP  (cytosol)
   Genes: adk [LF82_0040] or ndk [LF82_1474]

93. Nucleoside triphosphate pyrophosphorylase (utp) (NTPP8), EC 3.6.1.8, 3.6.1.9
   H2O + UTP → H+ + Diphosphate + UMP  (cytosol)
   Genes: mazG [LF82_1282]

94. Ribonucleoside-triphosphate reductase (UTP) (flavodoxin) (RNTR4c2)
   2 Flavodoxin reduced + 2 H+ + UTP → DUTP + 2 Flavodoxin semi oxidized + H2O  (cytosol)
   Genes: (fldA [LF82_0676] and fpr [LF82_0730] and nrdD [LF82_1513] and nrdG [LF82_1516]) or (fldB [LF82_0677] and fpr [LF82_0730] and nrdD [LF82_1513] and nrdG [LF82_1516]) or (fldA [LF82_0676] and nrdD [LF82_1513]) or (fldB [LF82_0677] and nrdD [LF82_1513])

95. Nicotinate-nucleotide adenylyltransferase (NNATr), EC 2.7.7.18, 2.7.7.1
   ATP + H+ + Nicotinate D-ribonucleotide ⇌ Deamino-NAD+ + Diphosphate  (cytosol)
   Genes: nadD [LF82_1435]

96. 5'-nucleotidase (XMP) (NTD10pp), EC 3.1.3.5
   H2O + Xanthosine 5'-phosphate → Phosphate + Xanthosine  (periplasm)
   Genes: ushA [LF82_2386] or aphA [LF82_0099]

97. 5'-nucleotidase (IMP) (NTD11pp), EC 3.1.3.5, 3.1.3.99
   H2O + IMP → Inosine + Phosphate  (periplasm)
   Genes: ushA [LF82_2386] or aphA [LF82_0099]

98. 5'-nucleotidase (dIMP) (periplasm) (NTD12pp)
   DIMP C10H12N4O7P + H2O → Deoxyinosine + Phosphate  (periplasm)
   Genes: ushA [LF82_2386] or aphA [LF82_0099]

99. 5'-nucleotidase (dUMP) (NTD1pp), EC 3.1.3.5, 3.1.3.89
   DUMP + H2O → Deoxyuridine + Phosphate  (periplasm)
   Genes: ushA [LF82_2386] or aphA [LF82_0099]

100. 5'-nucleotidase (UMP) (NTD2pp), EC 3.1.3.5
   H2O + UMP → Phosphate + Uridine  (periplasm)
   Genes: ushA [LF82_2386] or aphA [LF82_0099]

101. 5'-nucleotidase (dCMP) (NTD3pp), EC 3.1.3.5, 3.1.3.89
   DCMP + H2O → Deoxycytidine + Phosphate  (periplasm)
   Genes: ushA [LF82_2386] or aphA [LF82_0099]

102. 5'-nucleotidase (CMP) (NTD4), EC 3.1.3.5, 3.1.3.91
   CMP + H2O → Cytidine + Phosphate  (cytosol)
   Genes: surE [LF82_2210]

103. Cytidine deaminase (CYTD), EC 3.5.4.5
   Cytidine + H2O + H+ → Ammonium + Uridine  (cytosol)
   Genes: cdd [LF82_0282]

104. Cytidine kinase (GTP) (CYTDK2), EC 2.7.1.48, 2.7.1.213
   Cytidine + GTP → CMP + GDP + H+  (cytosol)
   Genes: udk [LF82_2356]

105. 5'-nucleotidase (CMP) (NTD4pp), EC 3.1.3.5, 3.1.3.91
   CMP + H2O → Cytidine + Phosphate  (periplasm)
   Genes: ushA [LF82_2386] or aphA [LF82_0099]

106. 5'-nucleotidase (dTMP) (NTD5pp), EC 3.1.3.35, 3.1.3.89, 3.1.3.5
   DTMP + H2O → Phosphate + Thymidine  (periplasm)
   Genes: ushA [LF82_2386] or aphA [LF82_0099]

107. 5'-nucleotidase (dAMP) (NTD6pp), EC 3.1.3.5, 3.1.3.89
   DAMP + H2O → Deoxyadenosine + Phosphate  (periplasm)
   Genes: ushA [LF82_2386] or aphA [LF82_0099]

108. 5'-nucleotidase (AMP) (NTD7), EC 3.1.3.5
   AMP + H2O → Adenosine + Phosphate  (cytosol)
   Genes: surE [LF82_2210]

109. Adenosine deaminase (ADA), EC 3.5.4.4
   Adenosine + H2O + H+ → Inosine + Ammonium  (cytosol)
   Genes: add [LF82_0033]

110. Adenosine kinase (ADNK1), EC 2.7.1.74, 2.7.1.20
   Adenosine + ATP → ADP + AMP + H+  (cytosol)
   Genes: adk [LF82_0040]

111. 5'-nucleotidase (AMP) (NTD7pp), EC 3.1.3.5
   AMP + H2O → Adenosine + Phosphate  (periplasm)
   Genes: ushA [LF82_2386] or aphA [LF82_0099]

112. 5'-nucleotidase (dGMP) (NTD8pp), EC 3.1.3.5, 3.1.3.89
   DGMP + H2O → Deoxyguanosine + Phosphate  (periplasm)
   Genes: ushA [LF82_2386] or aphA [LF82_0099]

113. 5'-nucleotidase (GMP) (NTD9pp), EC 3.1.3.5
   GMP + H2O → Guanosine + Phosphate  (periplasm)
   Genes: ushA [LF82_2386] or aphA [LF82_0099]

114. Nucleoside-triphosphatase (GTP) (NTP3), EC 3.6.1.5, 3.6.5.5, 3.6.1.15, 3.6.5.3, 3.6.5.1, 3.6.5.2, 3.6.5.6, 3.6.5.4
   GTP + H2O → GDP + H+ + Phosphate  (cytosol)
   Genes: rsgA [LF82_2021]

115. Nucleoside-triphosphatase (GTP) (periplasm) (NTP3pp), EC 3.6.1.5, 3.6.5.5, 3.6.1.15, 3.6.5.3, 3.6.5.1, 3.6.5.2, 3.6.5.6, 3.6.5.4
   GTP + H2O → GDP + H+ + Phosphate  (periplasm)
   Genes: appA [LF82_0100]

116. Nucleoside triphosphate pyrophosphorylase (gtp) (NTPP2), EC 3.6.1.8, 3.6.1.-, 3.6.1.9
   GTP + H2O → GMP + H+ + Diphosphate  (cytosol)
   Genes: mutT [LF82_1429] or mazG [LF82_1282]

117. Nucleoside triphosphate pyrophosphorylase (atp) (NTPP6), EC 3.6.1.8, 3.6.1.9
   ATP + H2O → AMP + H+ + Diphosphate  (cytosol)
   Genes: mazG [LF82_1282]

118. Nucleoside triphosphate tripolyhydrolase (NTPTP2)
   GTP + H2O → Guanosine + Inorganic triphosphate  (cytosol)
   Genes: dgt [LF82_0478]

119. Ribonucleoside-diphosphate reductase (ADP) (RNDR1), EC 1.17.4.1
   ADP + Reduced thioredoxin → DADP + H2O + Oxidized thioredoxin  (cytosol)
   Genes: ((nrdA [LF82_1511] and nrdB [LF82_1512]) and trxC [LF82_2324]) or ((nrdA [LF82_1511] and nrdB [LF82_1512]) and trxA [LF82_2322])

120. Deoxyadenylate kinase (DADK_copy1), EC 2.7.4.11, 2.7.4.13, 2.7.4.3
   ATP + DAMP ⇌ ADP + DADP  (cytosol)
   Genes: adk [LF82_0040]

121. Nucleoside-diphosphate kinase (ATP:dADP) (NDPK8), EC 2.7.4.6
   ATP + DADP ⇌ ADP + DATP  (cytosol)
   Genes: adk [LF82_0040] or ndk [LF82_1474]

122. DATP amine hydrolysis (spontaneous) (DATPHs)
   DATP + H2O + H+ → DITP(4-) + Ammonium  (cytosol)
   Genes: none (spontaneous)

123. Nucleoside-triphosphatase (dITP) (NTP11)
   DITP(4-) + H2O → DIDP; 2'-deoxyinosine-5'-diphosphate(3-) + H+ + Phosphate  (cytosol)
   Genes: yjjX [LF82_3506]

124. Nucleoside triphosphate pyrophosphorylase (ditp) (NTPP10), EC 3.6.1.66, 3.6.1.-
   DITP(4-) + H2O → DIMP C10H12N4O7P + H+ + Diphosphate  (cytosol)
   Genes: rdgB [LF82_1828]

125. 5'-nucleotidase (dIMP) (NTD12)
   DIMP C10H12N4O7P + H2O → Deoxyinosine + Phosphate  (cytosol)
   Genes: yfbR [LF82_3053] or surE [LF82_2210]

126. Nucleoside triphosphate pyrophosphorylase (datp) (NTPP5), EC 3.6.1.19, 3.6.1.9
   DATP + H2O → DAMP + H+ + Diphosphate  (cytosol)
   Genes: mazG [LF82_1282] or nudB [LF82_1529]

127. 5'-nucleotidase (dAMP) (NTD6), EC 3.1.3.5, 3.1.3.89
   DAMP + H2O → Deoxyadenosine + Phosphate  (cytosol)
   Genes: yfbR [LF82_3053] or surE [LF82_2210]

128. Deoxyadenosine deaminase (DADA), EC 3.5.4.4
   Deoxyadenosine + H2O + H+ → Deoxyinosine + Ammonium  (cytosol)
   Genes: add [LF82_0033]

129. Ribonucleoside-diphosphate reductase (ADP) (glutaredoxin) (RNDR1b)
   ADP + Glutaredoxin (reduced) → DADP + Glutaredoxin (oxidized) + H2O  (cytosol)
   Genes: (grxB [LF82_0927] and (nrdE [LF82_1514] and nrdF [LF82_1515])) or (grxC [LF82_0928] and (nrdE [LF82_1514] and nrdF [LF82_1515])) or (grxD [LF82_0929] and (nrdE [LF82_1514] and nrdF [LF82_1515])) or (grxA [LF82_0926] and (nrdE [LF82_1514] and nrdF [LF82_1515]))

130. Ribonucleoside-diphosphate reductase (GDP) (RNDR2), EC 1.17.4.1
   GDP + Reduced thioredoxin → DGDP + H2O + Oxidized thioredoxin  (cytosol)
   Genes: ((nrdA [LF82_1511] and nrdB [LF82_1512]) and trxA [LF82_2322]) or ((nrdA [LF82_1511] and nrdB [LF82_1512]) and trxC [LF82_2324])

131. Deoxyguanylate kinase (dGMP:ATP) (DGK1), EC 2.7.4.13, 2.7.4.12, 2.7.4.8
   ATP + DGMP ⇌ ADP + DGDP  (cytosol)
   Genes: gmk [LF82_0902]

132. Nucleoside-diphosphate kinase (ATP:dGDP) (NDPK5), EC 2.7.4.6
   ATP + DGDP ⇌ ADP + DGTP  (cytosol)
   Genes: adk [LF82_0040] or ndk [LF82_1474]

133. Nucleoside triphosphate pyrophosphorylase (dgtp) (NTPP1), EC 3.6.1.-, 3.6.1.19, 3.6.1.9
   DGTP + H2O → DGMP + H+ + Diphosphate  (cytosol)
   Genes: mutT [LF82_1429] or mazG [LF82_1282]

134. 5'-nucleotidase (dGMP) (NTD8), EC 3.1.3.5, 3.1.3.89
   DGMP + H2O → Deoxyguanosine + Phosphate  (cytosol)
   Genes: yfbR [LF82_3053] or surE [LF82_2210]

135. Nucleoside triphosphate tripolyhydrolase (NTPTP1), EC 3.1.5.1
   DGTP + H2O → Deoxyguanosine + Inorganic triphosphate  (cytosol)
   Genes: dgt [LF82_0478]

136. Ribonucleoside-diphosphate reductase (GDP) (glutaredoxin) (RNDR2b)
   GDP + Glutaredoxin (reduced) → DGDP + Glutaredoxin (oxidized) + H2O  (cytosol)
   Genes: (grxA [LF82_0926] and (nrdE [LF82_1514] and nrdF [LF82_1515])) or (grxC [LF82_0928] and (nrdE [LF82_1514] and nrdF [LF82_1515])) or (grxB [LF82_0927] and (nrdE [LF82_1514] and nrdF [LF82_1515])) or (grxD [LF82_0929] and (nrdE [LF82_1514] and nrdF [LF82_1515]))

137. Ribonucleoside-diphosphate reductase (UDP) (RNDR4), EC 1.17.4.1
   Reduced thioredoxin + UDP → DUDP + H2O + Oxidized thioredoxin  (cytosol)
   Genes: ((nrdA [LF82_1511] and nrdB [LF82_1512]) and trxA [LF82_2322]) or ((nrdA [LF82_1511] and nrdB [LF82_1512]) and trxC [LF82_2324])

138. Ribonucleoside-diphosphate reductase (UDP) (glutaredoxin) (RNDR4b)
   Glutaredoxin (reduced) + UDP → DUDP + Glutaredoxin (oxidized) + H2O  (cytosol)
   Genes: (grxA [LF82_0926] and (nrdE [LF82_1514] and nrdF [LF82_1515])) or (grxB [LF82_0927] and (nrdE [LF82_1514] and nrdF [LF82_1515])) or (grxC [LF82_0928] and (nrdE [LF82_1514] and nrdF [LF82_1515])) or (grxD [LF82_0929] and (nrdE [LF82_1514] and nrdF [LF82_1515]))

139. Ribonucleoside-triphosphate reductase (ATP) (flavodoxin) (RNTR1c2)
   ATP + 2 Flavodoxin reduced + 2 H+ → DATP + 2 Flavodoxin semi oxidized + H2O  (cytosol)
   Genes: (fldA [LF82_0676] and fpr [LF82_0730] and nrdD [LF82_1513] and nrdG [LF82_1516]) or (fldB [LF82_0677] and fpr [LF82_0730] and nrdD [LF82_1513] and nrdG [LF82_1516]) or (fldA [LF82_0676] and nrdD [LF82_1513]) or (fldB [LF82_0677] and nrdD [LF82_1513])

140. Ribonucleoside-triphosphate reductase (GTP) (flavodoxin) (RNTR2c2)
   2 Flavodoxin reduced + GTP + 2 H+ → DGTP + 2 Flavodoxin semi oxidized + H2O  (cytosol)
   Genes: (fldA [LF82_0676] and fpr [LF82_0730] and nrdD [LF82_1513] and nrdG [LF82_1516]) or (fldB [LF82_0677] and fpr [LF82_0730] and nrdD [LF82_1513] and nrdG [LF82_1516]) or (fldA [LF82_0676] and nrdD [LF82_1513]) or (fldB [LF82_0677] and nrdD [LF82_1513])